STX12-SNAP25-HGS-VAMP2 complex
Rattus norvegicus, CORUM

Functions: endosome organization
Purification: affinity chromatography technologies
Reference: PMID 12847087

Subunits (4):
- Snap25 (synaptosome associated protein 25): Synaptosomal-associated protein 25
- Hgs (hepatocyte growth factor-regulated tyrosine kinase substrate): Hepatocyte growth factor-regulated tyrosine kinase substrate
- Vamp2 (vesicle-associated membrane protein 2): Vesicle-associated membrane protein 2
- Stx12 (syntaxin 12): Syntaxin-12
